Organisms with evidence: Mycobacterium tuberculosis H37Rv
Source: MetaCyc
The source copy stores no step order; order and directions below are inferred from shared metabolites.

Reaction steps:
1. N6-([prokaryotic ubiquitin-like protein]-γ-L-glutamyl)-[protein]-L-lysine + H2O => a [prokaryotic ubiquitin-like protein] C-terminal L-glutamate + a [protein]-L-lysine (EC 3.4.99.M1)
   enzyme: N6-([prokaryotic ubiquitin-like protein]-γ-L-glutamyl)-[protein]-L-lysine hydrolase [Mycobacterium tuberculosis], encoded by dop (Rv2112c)
   follows step 3
2. a [prokaryotic ubiquitin-like protein] C-terminal L-glutamine + H2O => a [prokaryotic ubiquitin-like protein] C-terminal L-glutamate + ammonium + H+ (EC 3.5.1.119)
   enzyme: Pup deamidase [Mycobacterium tuberculosis], encoded by dop (Rv2112c)
3. ATP + a [prokaryotic ubiquitin-like protein] C-terminal L-glutamate + a [protein]-L-lysine => ADP + phosphate + N6-([prokaryotic ubiquitin-like protein]-γ-L-glutamyl)-[protein]-L-lysine + H+ (EC 6.3.1.19)
   enzyme: prokaryotic ubiquitin-like protein ligase [Mycobacterium tuberculosis], encoded by pafA (Rv2097c)
   follows step 1

Genes (2): dop, pafA

The pathway described above is: protein Pupylation and dePupylation

Identifier: PWY-7893
Pathway class: Protein Modification
Expected taxonomic range: Corynebacterineae
